Equation: ent-sandaracopimaradien-3beta-ol + reduced [NADPH--hemoprotein reductase] + O2 = oryzalexin E + oxidized [NADPH--hemoprotein reductase] + H2O + H(+)
Left side:
- ent-sandaracopimaradien-3beta-ol [3α-hydroxy-ent-sandaracopimaradiene]: CHEBI:78255; formula C20H32O, charge 0; SMILES C=C[C@@]1(C)C=C2CC[C@@H]3C(C)(C)[C@H](O)CC[C@@]3(C)[C@@H]2CC1
- reduced [NADPH--hemoprotein reductase]: GENERIC:11964; reactive part FMNH2 (CHEBI:57618)
- O2 [dioxygen]: CHEBI:15379; formula O2, charge 0; SMILES O=O
Right side:
- oryzalexin E: CHEBI:78259; formula C20H32O2, charge 0; SMILES C=C[C@@]1(C)C=C2CC[C@@H]3C(C)(C)[C@H](O)CC[C@@]3(C)[C@]2(O)CC1
- oxidized [NADPH--hemoprotein reductase]: GENERIC:11965; reactive part FMN (CHEBI:58210)
- H2O [water]: CHEBI:15377; formula H2O, charge 0; SMILES O
- H(+) [hydron]: CHEBI:15378; formula H, charge 1; SMILES [H+]
Reaction SMILES (left to right): [H][C@@]12CC[C@@](C)(C=C)C=C1CC[C@]1([H])C(C)(C)[C@H](O)CC[C@@]21C.CC1=C(C)C=C2C(=C1)NC1=C(NC(=O)NC1=O)N2C[C@H](O)[C@H](O)[C@H](O)COP(=O)([O-])[O-].O=O>>[H][C@]12CCC3=C[C@](C)(C=C)CC[C@@]3(O)[C@]1(C)CC[C@@H](O)C2(C)C.CC1=C(C)C=C2C(=C1)/N=C1/C(=O)[N-]C(=O)N=C1N2C[C@H](O)[C@H](O)[C@H](O)COP(=O)([O-])[O-].[H]O[H].[H+]
Status: approved, chemically balanced.

Enzymes curated in Swiss-Prot (2 proteins, 1 organisms):
- Oryza sativa subsp. japonica (Rice): CYP76M5 (Q6YTF5; experimental; PMID:22215681); CYP76M6 (Q6Z5I7; experimental; PMID:22215681, PMID:23795884)

Literature: PMID:22215681, PMID:23795884

Enzyme classification: EC 1.14.14.122, oryzalexin E synthase
Gene Ontology function: GO:0102597 3alpha-hydroxy-ent-sandaracopimardiene 9-beta-monooxygenase activity
Cross-references: MetaCyc RXN-15381; KEGG R11657
Rhea entry RHEA:41468.
